Organisms with evidence: Vitis labrusca, Rosa hybrid cultivar, Freesia hybrid cultivar, Arabidopsis thaliana, Vitis vinifera
Source: MetaCyc

Reaction steps:
1. UDP-α-D-glucose + cyanidin => cyanidin-3-O-β-D-glucoside + UDP + H+ (EC 2.4.1.115)
   enzyme: UDP-glucose:cyanidin 3-O-β-D-glucosyltransferase [Vitis labrusca], encoded by 3GT (A6N928)
   enzyme: cyanidin 3-O-glucosyltransferase [Rosa hybrid cultivar], encoded by 3GT (A0A7Z3), A3GT (A8CDW6)
   enzyme: UDP-glucose:cyanidin 3-O-β-D-glucosyltransferase [Freesia hybrid cultivar], encoded by 3GT1 (E2IQH7)
   enzyme: cyanidin 3-O-glucosyltransferase [Arabidopsis thaliana], encoded by UGT78D2 (At5g17050)
   enzyme: cyanidin 3-O-glucosyltransferase, gene not recorded (protein anthocyanidin 3-O-glucosyltransferase)
   enzyme: UDP-glucose:cyanidin 3-O-β-D-glucosyltransferase, gene not recorded; activated by Al3+; inhibited by Hg2+, Mn2+, p-chloromercuribenzoate
   enzyme: cyanidin 3-O-glucosyltransferase [Vitis vinifera], encoded by pGUT8
2. cyanidin-3-O-β-D-glucoside + UDP-α-D-xylose => cyanidin 3-O-β-D-sambubioside + UDP + H+ (EC 2.4.2.51)
   enzyme: cyanidin 3-O-glucoside 2-O"-xylosyltransferase [Arabidopsis thaliana], encoded by UGT79B1 (At5g54060)
   enzyme: cyanidin 3-O-glucoside 2''-O-xylosyltransferase, gene not recorded (protein anthocyanidin 3-O-glucoside 2''-O-xylosyltransferase); inhibited by iron(II) sulfate, copper sulfate, cobalt chloride, zinc dichloride, 2-methoxyethanol
3. cyanidin 3-O-β-D-sambubioside + (E)-4-coumaroyl-CoA + H+ => cyanidin 3-O-β-D-(p-coumaroyl)-sambubioside + coenzyme A (EC 2.3.1.-)
   enzyme: cyanidin 3-O-glucoside-(2"-O-xyloside) 6"-O-acyltransferase [Arabidopsis thaliana], encoded by At1g03495, At1g03940; inhibited by sinapoyl-CoA
   enzyme: cyanidin 3-O-sambubioside 6''-O-p-coumaroyltransferase, gene not recorded (protein anthocyanidin glucoside 6''-O-acyltransferase); inhibited by calcium chloride, zinc dichloride, zinc sulfate, copper sulfate, p-chloromercuribenzoate, iron(II) sulfate
4. cyanidin-3-O-β-D-glucoside + (E)-4-coumaroyl-CoA => coenzyme A + cyanidin 3-O-β-D-p-coumaroylglucoside (EC 2.3.1.-)
   enzyme: cyanidin 3-O-glucoside 6''-O-p-coumaroyltransferase, gene not recorded (protein anthocyanidin glucoside 6''-O-acyltransferase); inhibited by zinc sulfate, copper sulfate, iron(II) sulfate, p-chloromercuribenzoate, zinc dichloride, calcium chloride
   enzyme: cyanidin 3-O-glucoside-p-coumaroyltransferase [Arabidopsis thaliana], encoded by At1g03495, At1g03940; inhibited by sinapoyl-CoA
   follows step 1
5. cyanidin 3-O-β-D-p-coumaroylglucoside + UDP-α-D-xylose => cyanidin 3-O-β-D-(p-coumaroyl)-sambubioside + UDP (EC 2.4.2.-)
   enzyme: cyanidin 3-O-p-coumaroylglucoside 2-O"-xylosyltransferase [Arabidopsis thaliana], encoded by UGT79B1 (At5g54060)
6. UDP-α-D-glucose + cyanidin 3-O-β-D-(p-coumaroyl)-sambubioside => cyanidin 3-O-[2"-O-(xylosyl)-6"-O-(p-coumaroyl) glucoside] 5-O-glucoside + UDP + H+ (EC 2.4.1.-)
   enzyme: cyanidin 3-O-[2"-O-(xylosyl)-6"-O-(p-coumaroyl) glucoside] 5-O-glucosyltransferase [Arabidopsis thaliana], encoded by At4g14090
   follows step 3
7. cyanidin 3-O-[2"-O-(xylosyl)-6"-O-(p-coumaroyl) glucoside] 5-O-glucoside + malonyl-CoA => cyanidin 3-O-[2"-O-(xylosyl)-6"-O-(p-coumaroyl) glucoside] 5-O-malonylglucoside + coenzyme A (EC 2.3.1.-)
   enzyme: cyanidin 3-O-[2"-O-(xylosyl)-6"-O-(p-coumaroyl) glucoside] 5-O-glucoside malonyltransferase [Arabidopsis thaliana], encoded by At3g29590
8. cyanidin 3-O-[2"-O-(xylosyl)-6"-O-(p-coumaroyl) glucoside] 5-O-malonylglucoside + 1-O-sinapoyl-β-D-glucose => cyanidin 3-O-[2"-O-(2"'-O-(sinapoyl) xylosyl) 6"-O-(p-coumaroyl) glucoside] 5-O-[6""-O-(malonyl) glucoside + D-glucopyranose (EC 2.3.1.-)
   enzyme: cyanidin 3-O-[2"-O-(2"'-O-(sinapoyl) xylosyl) 6"-O-(p-coumaroyl) glucoside] 5-O-[6""-O-(malonyl) glucoside] sinapoyltransferase [Arabidopsis thaliana], encoded by AT2G23000 (At2g23000)
9. 1-O-sinapoyl-β-D-glucose + cyanidin 3-O-[2"-O-(2"'-O-(sinapoyl) xylosyl) 6"-O-(p-coumaroyl) glucoside] 5-O-[6""-O-(malonyl) glucoside => cyanidin 3-O-[2"-O-(2"'-O-(sinapoyl) xylosyl) 6"-O-(p-O-(glucosyl)-p-coumaroyl) glucoside] 5-O-[6""-O-(malonyl) glucoside + sinapate + H+ (EC 2.4.1.-)
   enzyme: cyanidin 3-O-[2"-O-(2"'-O-(sinapoyl) xylosyl) 6"-O-(p-O-(glucosyl)-p-coumaroyl) glucoside] 5-O-[6""-O-(malonyl) glucoside] sinapoylglucose glucosyltransferase [Arabidopsis thaliana], encoded by At4g27830

Genes (12): 3GT, 3GT1, UGT78D2, A3GT, pGUT8, UGT79B1, At1g03495, At1g03940, At4g14090, At3g29590, AT2G23000, At4g27830

The pathway described above is: anthocyanidin modification (Arabidopsis)

Identifier: PWY-7450
Synonyms: Arabidopsis anthocyanin A11 biosynthesis
Pathway class: Anthocyanin Biosynthesis
Linked pathways: cyanidin -> anthocyanin biosynthesis
Expected taxonomic range: Magnoliopsida
